Organism: Bordetella petrii (strain ATCC BAA-461 / DSM 12804 / CCUG 43448 / CIP 107267 / Se-1111R)

Member: Cyclic pyranopterin monophosphate synthase, gene moaC (Bpet3669), UniProt A9I042, EC 4.6.1.17
  (8S)-3',8-cyclo-7,8-dihydroguanosine 5'-triphosphate = cyclic pyranopterin phosphate + diphosphate [RHEA:49580]
  Function: Catalyzes the conversion of (8S)-3',8-cyclo-7,8-dihydroguanosine 5'-triphosphate to cyclic pyranopterin monophosphate (cPMP).
  Evidence for the pathway: by sequence model

Pathway: molybdopterin biosynthesis (cofactor biosynthesis) in Bordetella petrii (strain ATCC BAA-461 / DSM 12804 / CCUG 43448 / CIP 107267 / Se-1111R).
